Target: FKBP8
Organism: Homo sapiens
Identifier: Q14318
Protein name: Peptidyl-prolyl cis-trans isomerase FKBP8

Regulation collected from pathway and interaction resources:
- RHEB (GTP-binding protein Rheb) inhibits FKBP8 [HINT, InnateDB, Lit-BM-17, SIGNOR, SPIKE; PMID 17991864, 18658153, 18676370, 19222999]
- MAPK14 (Mitogen-activated protein kinase 14) acts on FKBP8 [HPRD, PhosphoPoint, SPIKE; PMID 16169070]
- Signalling regulators without a cited paper, each activates FKBP8: PRKN [KEGG-MEDICUS]
- Signalling regulators without a cited paper, each inhibits FKBP8: USP15, USP30 [KEGG]
- ESR1 (Estrogen receptor) regulates transcription of FKBP8 [HTRIdb; PMID 18414489]
- Binding partners, no direction known: CALM1 [InnateDB, Lit-BM-17; PMID 17942410, 15990872, 17379601]; CALM2 [InnateDB, Lit-BM-17; PMID 17942410, 15990872, 17379601]; CALM3 [HINT, InnateDB, Lit-BM-17, SPIKE; PMID 15757646, 15990872, 17379601, 17942410]; EGFR [IntAct, Lit-BM-17, SPIKE; PMID 20029029, 31980649]; EGLN1 [ELM, HINT, InnateDB, IntAct, LMPID, Lit-BM-17; PMID 19546213, 23413029, 17353276, 19147576, 21559462, 27770548, 24145445]; HSP90AA1 [HINT, InnateDB, IntAct, SPIKE; PMID 17024179, 17379601, 21360678, 35271311]; PPP3CA [HPRD, InnateDB, SPIKE; PMID 12510191, 15757646, 16189514]; PSMC1 [HINT, InnateDB, Lit-BM-17; PMID 17573772, 19546213]; PSMD2 [HINT, Lit-BM-17; PMID 19546213, 17573772, 25036637]; ZFYVE27 [HINT, InnateDB, IntAct; PMID 17082457, 18459960]

Intercellular roles and location: intracellular, transmembrane